BioModels BIOMD0000001056: Chulian2021 - feedback signalling in B lymphopoeisis

Organism: Homo sapiens
Publication: doi:10.1016/j.jtbi.2021.110685
Annotated as: GO:0006955, GO:0030097

Compartments: Bone marrow (size 1) BTO:0000141

Species
- C1: initial 1e+06; NCIT:C32766
- C2: initial 0; NCIT:C12474
- C3: initial 0; NCIT:C33058

Reactions
1. Proliferation of early B-cells: (nothing) => C1
   rate = Bone_marrow * function_1(s2, rho1, C1)
2. transition from early B-cells to intermediate B-cells: C1 => C2
   rate = Bone_marrow * alpha1 * C1
3. Proliferation of intermediate B-cells: (nothing) => C2
   rate = Bone_marrow * function_1(s2, rho2, C2)
4. Transition of intermediate B-cells to late B-cells: C2 => C3
   rate = Bone_marrow * alpha2 * C2
5. Blood transition of late B-cells: C3 => (nothing)
   rate = Bone_marrow * alpha3 * C3

Rules and equations
- s1 = 1 / (1 + ModelValue_39 * C3)
- s2 = 1 / (1 + ModelValue_39 * (C1 + C2 + C3))

Functions
- function_1(s, rho, c) = s * rho * c

Parameters
k = 1e-10; rho1 = 0.0289; rho2 = 0.0193; alpha1 = 0.008; alpha2 = 0.006; alpha3 = 0.02; ModelValue_39 (Initial for k) = 1e-10

Initial assignments
- ModelValue_39 = k